Organism: Mus musculus

Receptors in cell-cell communication lists:
- Lgr4 (Leucine-rich repeat-containing G protein-coupled receptor 4): listed by Baccin 2020, Cain 2020, CellTalkDB, ConnectomeDB2025, LIANA mouse consensus, NicheNet v1, OmniPath ligrecextra, Skelly 2018; stimulation; secreted ligand; curators' verdict: correct; PMID 21693646, 21727895, 24050775, 25504990, 29752411, 29769720
- Lgr5 (Leucine-rich repeat-containing G protein-coupled receptor 5): listed by Baccin 2020, Cain 2020, CellTalkDB, ConnectomeDB2025, LIANA mouse consensus, NicheNet v1, OmniPath ligrecextra, Skelly 2018; stimulation; secreted ligand; curators' verdict: correct; PMID 21693646, 21727895, 29769720
- Lgr6 (Leucine-rich repeat-containing G protein-coupled receptor 6): listed by Baccin 2020, Cain 2020, CellTalkDB, ConnectomeDB2025, LIANA mouse consensus, NicheNet v1, Skelly 2018; secreted ligand; curators' verdict: not expressed; PMID 21727895, 21693646
- Znrf3 (E3 ubiquitin-protein ligase ZNRF3): listed by CellTalkDB, ConnectomeDB2025, LIANA mouse consensus; PMID 26123262, 29769720
- Jmjd6 (Bifunctional arginine demethylase and lysyl-hydroxylase JMJD6): listed by NicheNet v1; predicted
- Lrg6: listed by Baccin 2020; secreted ligand; curators' verdict: correct; PMID 21727895
- Q8BQD1: listed by OmniPath ligrecextra; stimulation
- Rnf43 (E3 ubiquitin-protein ligase RNF43): listed by LIANA mouse consensus
- Sdc4 (Syndecan-4): listed by NicheNet v1; predicted
- Wnt1 (Proto-oncogene Wnt-1): listed by OmniPath ligrecextra; stimulation; PMID 17976036
- Wnt10a (Protein Wnt-10a): listed by OmniPath ligrecextra; stimulation
- Wnt10b (Protein Wnt-10b): listed by OmniPath ligrecextra; stimulation
- Wnt16 (Protein Wnt-16): listed by OmniPath ligrecextra; stimulation
- Wnt2 (Protein Wnt-2): listed by OmniPath ligrecextra; stimulation
- Wnt2b (Protein Wnt-2b): listed by OmniPath ligrecextra; stimulation
- Wnt3 (Proto-oncogene Wnt-3): listed by OmniPath ligrecextra; stimulation
- Wnt3a (Protein Wnt-3a): listed by OmniPath ligrecextra; stimulation
- Wnt4 (Protein Wnt-4): listed by OmniPath ligrecextra; stimulation
- Wnt6 (Protein Wnt-6): listed by OmniPath ligrecextra; stimulation
- Wnt7a (Protein Wnt-7a): listed by OmniPath ligrecextra; stimulation
- Wnt7b (Protein Wnt-7b): listed by OmniPath ligrecextra; stimulation
- Wnt8a (Protein Wnt-8a): listed by OmniPath ligrecextra; stimulation
- Wnt9a (Protein Wnt-9a): listed by OmniPath ligrecextra; stimulation
- Wnt9b (Protein Wnt-9b): listed by OmniPath ligrecextra; stimulation

Ligand: Rspo2
Protein name: R-spondin-2